EC 2.1.1.350: menaquinone C(8)-methyltransferase

Reaction catalysed:
- reduced [flavodoxin] + a menaquinone + 2 S-adenosyl-L-methionine = an 8-methylmenaquinone + oxidized [flavodoxin] + 5'-deoxyadenosine + L-methionine + S-adenosyl-L-homocysteine + 3 H(+)
- a 2-demethylmenaquinone + reduced [flavodoxin] + 2 S-adenosyl-L-methionine = a 2-demethyl-8-methylmenaquinone + oxidized [flavodoxin] + 5'-deoxyadenosine + L-methionine + S-adenosyl-L-homocysteine + 3 H(+)
Comments:
- The enzyme, found in a wide range of bacteria and archaea, is a radical SAM (AdoMet) enzyme that utilizes two molecules of S-adenosyl-L-methionine, one as the methyl group donor, and one for the creation of a 5'-deoxyadenosine radical that drives the reaction forward.
Class: Transferases (EC 2.-.-.-) > Transferring one-carbon groups (EC 2.1.-.-) > Methyltransferases (EC 2.1.1.-)
Rhea reactions: reduced [flavodoxin] + a menaquinone + 2 S-adenosyl-L-methionine = an 8-methylmenaquinone + oxidized [flavodoxin] + 5'-deoxyadenosine + L-methionine + S-adenosyl-L-homocysteine + 3 H(+) (RHEA:13341); a 2-demethylmenaquinone + reduced [flavodoxin] + 2 S-adenosyl-L-methionine = a 2-demethyl-8-methylmenaquinone + oxidized [flavodoxin] + 5'-deoxyadenosine + L-methionine + S-adenosyl-L-homocysteine + 3 H(+) (RHEA:57700)
